# PTDSS1
Organism: Homo sapiens

Complexes listed under this subunit:
1. PTDSS1 x2 [PDB; PDB:9kqj, PDB:9kqf, PDB:9b4e, PDB:9b4g, PDB:9b4f, PDB:9kqi]